Sodium Fluoride (part 2 of 3)
Rattus norvegicus, Comparative Toxicogenomics Database, MeSH D012969

- Sodium Fluoride results in increased adenylate cyclase-activating G protein-coupled receptor signaling pathway, in Aorta, Thoracic, Muscle, Smooth, Vascular, Cells, Cultured (PMID 18055527)
- Sodium Fluoride affects aldosterone secretion, in Serum (PMID 37105417)
- [Sodium Fluoride affects aldosterone secretion] which results in decreased secretion of Aldosterone, in Serum (PMID 37105417)
- Diethylnitrosamine promotes the reaction [[Sodium Fluoride results in increased abundance of Fluorides] which results in increased alkaline phosphatase activity], in Serum (PMID 30920066)
- [Sodium Fluoride results in increased abundance of Fluorides] which results in increased alkaline phosphatase activity, in Serum (PMID 30920066)
- Acetylcysteine inhibits the reaction [Sodium Fluoride results in increased apoptotic process], in Testis, Seminiferous Tubules (PMID 30633982)
- Sodium Fluoride results in increased apoptotic process, in Pancreas, Insulin-Secreting Cells, Cell Line, Tumor (PMID 11331073)
- Sodium Fluoride results in increased apoptotic process, in Testis, Seminiferous Tubules (PMID 30633982)
- Sodium Fluoride results in increased apoptotic process, in CA1 Region, Hippocampal, Neurons (PMID 35172196)
- Sodium Fluoride results in increased apoptotic process, in CA2 Region, Hippocampal, Neurons (PMID 35172196)
- Sodium Fluoride results in increased apoptotic process, in CA3 Region, Hippocampal, Neurons (PMID 35172196)
- Sodium Fluoride results in increased apoptotic process, in Dentate Gyrus, Neurons (PMID 35172196)
- Sodium Fluoride results in increased apoptotic process, in PC12 Cells (PMID 35172196)
- [sodium arsenate results in increased abundance of Arsenic] inhibits the reaction [Sodium Fluoride results in decreased ATP-dependent activity], in Liver (PMID 36947368)
- [Sodium Fluoride co-treated with [sodium arsenate results in increased abundance of Arsenic]] results in decreased ATP-dependent activity, in Liver (PMID 36947368)
- Sodium Fluoride inhibits the reaction [[sodium arsenate results in increased abundance of Arsenic] which results in decreased ATP-dependent activity], in Liver (PMID 36947368)
- Sodium Fluoride results in decreased ATP-dependent activity, in Liver (PMID 36947368)
- [Sodium Fluoride results in increased abundance of Fluorides] which results in increased autophagosome assembly, in Kidney (PMID 31844926)
- [PTH protein co-treated with Sodium Fluoride] results in increased bone mineralization, in Tibia (PMID 29447955)
- Sodium Fluoride results in decreased bone mineralization, in Tibia (PMID 29447955)
- [Sodium Fluoride results in increased susceptibility to PTH protein] which results in increased bone mineralization, in Tibia (PMID 29447955)
- Sodium Fluoride results in increased bone resorption, in Periosteum (PMID 25132241)
- Quercetin inhibits the reaction [[Sodium Fluoride results in decreased catalase activity] which results in decreased activity of CAT protein], in Prefrontal Cortex (PMID 39613240)
- Sodium Fluoride results in decreased catalase activity, in Prefrontal Cortex (PMID 39613240)
- [Sodium Fluoride results in decreased catalase activity] which results in decreased activity of CAT protein, in Prefrontal Cortex (PMID 39613240)
- Clofibrate inhibits the reaction [Sodium Fluoride results in increased cell population proliferation], in Cerebral Cortex, Astrocytes (PMID 31710167)
- Lisinopril inhibits the reaction [Sodium Fluoride results in increased cell population proliferation], in Cerebral Cortex, Astrocytes (PMID 31710167)
- Quercetin inhibits the reaction [Sodium Fluoride results in decreased cell population proliferation], in Prefrontal Cortex (PMID 39613240)
- Sodium Fluoride results in decreased cell population proliferation, in Tibia, Chondrocytes (PMID 34536393)
- Sodium Fluoride results in decreased cell population proliferation, in Prefrontal Cortex (PMID 39613240)
- Sodium Fluoride results in increased cell population proliferation, in Skull, Osteoblasts, Cells, Cultured (PMID 24300170)
- Sodium Fluoride results in increased cell population proliferation, in Cerebral Cortex, Astrocytes (PMID 31710167)
- Sodium Fluoride affects cellular metabolic process, in Osteoclasts (PMID 36456742)
- Sodium Fluoride results in decreased cellular metabolic process, in PC12 Cells (PMID 35172196)
- Sodium Fluoride results in increased cellular response to bisphenol A, in Incisor, Dental Enamel (PMID 27257137)
- Sodium Fluoride results in increased collagen fibril organization, in Kidney (PMID 37105417)
- Sodium Fluoride results in increased collagen fibril organization, in Myocardium (PMID 37105417)
- Sodium Fluoride results in increased collagen fibril organization, in Aorta (PMID 37105417)
- [Sodium Fluoride results in increased abundance of Fluorides] which results in increased creatine biosynthetic process, in Serum (PMID 30920066)
- Sodium Fluoride inhibits the reaction [Gentamicins affects creatinine metabolic process], in Serum (PMID 26779593)
- [Sodium Fluoride results in increased abundance of Fluorides] promotes the reaction [Diethylnitrosamine results in increased creatinine metabolic process], in Serum (PMID 30920066)
- Acetylcysteine inhibits the reaction [[Sodium Fluoride results in decreased cytoplasmic sequestering of protein] which affects the localization of NFE2L2 protein], in Testis, Cytosol (PMID 30633982)
- Sodium Fluoride results in decreased cytoplasmic sequestering of protein, in Testis, Cytosol (PMID 30633982)
- [Sodium Fluoride results in decreased cytoplasmic sequestering of protein] which affects the localization of NFE2L2 protein, in Testis, Cytosol (PMID 30633982)
- Sodium Fluoride results in decreased dendritic spine development, in Neurons (PMID 30130557)
- [sodium arsenate results in increased abundance of Arsenic] inhibits the reaction [[Sodium Fluoride results in increased DNA modification] which results in increased abundance of 8-Hydroxy-2'-Deoxyguanosine], in Liver (PMID 36947368)
- [Sodium Fluoride co-treated with [sodium arsenate results in increased abundance of Arsenic]] results in increased DNA modification, in Liver (PMID 36947368)
- [[Sodium Fluoride co-treated with [sodium arsenate results in increased abundance of Arsenic]] results in increased DNA modification] which results in increased abundance of 8-Hydroxy-2'-Deoxyguanosine, in Liver (PMID 36947368)
- Sodium Fluoride inhibits the reaction [[[sodium arsenate results in increased abundance of Arsenic] which results in increased DNA modification] which results in increased abundance of 8-Hydroxy-2'-Deoxyguanosine], in Liver (PMID 36947368)
- Sodium Fluoride results in increased DNA modification, in Liver (PMID 36947368)
- [Sodium Fluoride results in increased DNA modification] which results in increased abundance of 8-Hydroxy-2'-Deoxyguanosine, in Liver (PMID 36947368)
- Sodium Fluoride affects estrogen metabolic process, in Serum (PMID 24071475)
- Clofibrate inhibits the reaction [Sodium Fluoride affects exploration behavior] (PMID 31710167)
- Lisinopril inhibits the reaction [Sodium Fluoride affects exploration behavior] (PMID 31710167)
- Sodium Fluoride affects exploration behavior (PMID 31710167)
- alpha-Tocopherol inhibits the reaction [Sodium Fluoride results in decreased flagellated sperm motility], in Spermatozoa (PMID 21089161)
- Sodium Fluoride results in decreased flagellated sperm motility, in Spermatozoa (PMID 21089161)
- protocatechuic acid methyl ester inhibits the reaction [Sodium Fluoride results in increased fluoride transmembrane transport], in Lung (PMID 29758312)
- protocatechuic acid methyl ester inhibits the reaction [[Sodium Fluoride results in increased fluoride transmembrane transport] which results in increased uptake of Fluorides], in Lung (PMID 29758312)
- Sodium Fluoride results in increased fluoride transmembrane transport, in Lung (PMID 29758312)
- [Sodium Fluoride results in increased fluoride transmembrane transport] which results in increased uptake of Fluorides, in Lung (PMID 29758312)
- alpha-Tocopherol inhibits the reaction [Sodium Fluoride results in decreased fusion of sperm to egg plasma membrane involved in single fertilization], in Spermatozoa (PMID 21089161)
- Sodium Fluoride results in decreased fusion of sperm to egg plasma membrane involved in single fertilization, in Spermatozoa (PMID 21089161)
- Ascorbic Acid inhibits the reaction [Sodium Fluoride results in decreased glutathione biosynthetic process], in Brain (PMID 22870923)
- Clofibrate inhibits the reaction [[Sodium Fluoride affects glutathione biosynthetic process] which results in decreased abundance of Glutathione], in Brain (PMID 31710167)
- Diethylnitrosamine promotes the reaction [[Sodium Fluoride results in increased abundance of Fluorides] which results in decreased glutathione biosynthetic process], in Liver (PMID 30920066)
- Diethylnitrosamine promotes the reaction [[Sodium Fluoride results in increased abundance of Fluorides] which results in decreased glutathione biosynthetic process], in Kidney (PMID 30920066)
- Lisinopril inhibits the reaction [[Sodium Fluoride affects glutathione biosynthetic process] which results in decreased abundance of Glutathione], in Brain (PMID 31710167)
- Quercetin inhibits the reaction [Sodium Fluoride results in decreased glutathione biosynthetic process], in Brain (PMID 22870923)
- Sodium Fluoride affects glutathione biosynthetic process, in Brain (PMID 31710167)
- [Sodium Fluoride affects glutathione biosynthetic process] which results in decreased abundance of Glutathione, in Brain (PMID 31710167)
- Sodium Fluoride results in decreased glutathione biosynthetic process, in Brain (PMID 22870923)
- [Sodium Fluoride results in increased abundance of Fluorides] promotes the reaction [Diethylnitrosamine results in decreased glutathione biosynthetic process], in Liver (PMID 30920066)
- [Sodium Fluoride results in increased abundance of Fluorides] promotes the reaction [Diethylnitrosamine results in decreased glutathione biosynthetic process], in Kidney (PMID 30920066)
- [Sodium Fluoride results in increased abundance of Fluorides] which results in decreased glutathione biosynthetic process, in Liver (PMID 30920066)
- [Sodium Fluoride results in increased abundance of Fluorides] which results in decreased glutathione biosynthetic process, in Kidney (PMID 30920066)
- [bisphenol A diglycidyl ether co-treated with Hesperidin] inhibits the reaction [[[Sodium Fluoride results in increased abundance of Fluorides] which affects glutathione metabolic process] which results in decreased abundance of Glutathione], in Brain (PMID 32627286)
- Hesperidin inhibits the reaction [[Sodium Fluoride affects glutathione metabolic process] which results in decreased abundance of Glutathione], in Brain (PMID 35413380)
- Hesperidin inhibits the reaction [[[Sodium Fluoride results in increased abundance of Fluorides] which affects glutathione metabolic process] which results in decreased abundance of Glutathione], in Brain (PMID 32627286)
- protocatechuic acid methyl ester inhibits the reaction [Sodium Fluoride results in increased glutathione metabolic process], in Lung (PMID 29758312)
- protocatechuic acid methyl ester inhibits the reaction [[Sodium Fluoride results in increased glutathione metabolic process] which results in decreased abundance of Glutathione], in Lung (PMID 29758312)
- Sodium Fluoride affects glutathione metabolic process, in Brain (PMID 35413380)
- [Sodium Fluoride affects glutathione metabolic process] which results in decreased abundance of Glutathione, in Brain (PMID 35413380)
- [Sodium Fluoride results in increased abundance of Fluorides] which affects glutathione metabolic process, in Brain (PMID 32627286)
- [[Sodium Fluoride results in increased abundance of Fluorides] which affects glutathione metabolic process] which results in decreased abundance of Glutathione, in Brain (PMID 32627286)
- Sodium Fluoride results in increased glutathione metabolic process, in Lung (PMID 29758312)
- [Sodium Fluoride results in increased glutathione metabolic process] which results in decreased abundance of Glutathione, in Lung (PMID 29758312)
- Diethylnitrosamine promotes the reaction [[Sodium Fluoride results in increased abundance of Fluorides] which results in decreased glutathione peroxidase activity], in Liver (PMID 30920066)
- Diethylnitrosamine promotes the reaction [[Sodium Fluoride results in increased abundance of Fluorides] which results in decreased glutathione peroxidase activity], in Kidney (PMID 30920066)
- Hesperidin inhibits the reaction [Sodium Fluoride results in decreased glutathione peroxidase activity], in Brain (PMID 35413380)
- Quercetin inhibits the reaction [Sodium Fluoride results in decreased glutathione peroxidase activity], in Prefrontal Cortex (PMID 39613240)
- Sodium Fluoride results in decreased glutathione peroxidase activity, in Brain (PMID 35413380)
- Sodium Fluoride results in decreased glutathione peroxidase activity, in Prefrontal Cortex (PMID 39613240)
- [Sodium Fluoride results in increased abundance of Fluorides] promotes the reaction [Diethylnitrosamine results in decreased glutathione peroxidase activity], in Liver (PMID 30920066)
- [Sodium Fluoride results in increased abundance of Fluorides] promotes the reaction [Diethylnitrosamine results in decreased glutathione peroxidase activity], in Kidney (PMID 30920066)
- [Sodium Fluoride results in increased abundance of Fluorides] which results in decreased glutathione peroxidase activity, in Liver (PMID 30920066)
- [Sodium Fluoride results in increased abundance of Fluorides] which results in decreased glutathione peroxidase activity, in Kidney (PMID 30920066)
- Diethylnitrosamine promotes the reaction [[Sodium Fluoride results in increased abundance of Fluorides] which results in decreased glutathione transferase activity], in Liver (PMID 30920066)
- Lisinopril inhibits the reaction [Sodium Fluoride results in decreased glutathione transferase activity], in Brain (PMID 31710167)
- Sodium Fluoride results in decreased glutathione transferase activity, in Brain (PMID 31710167)
- [Sodium Fluoride results in increased abundance of Fluorides] promotes the reaction [Diethylnitrosamine results in decreased glutathione transferase activity], in Liver (PMID 30920066)
- [Sodium Fluoride results in increased abundance of Fluorides] promotes the reaction [Diethylnitrosamine results in decreased glutathione transferase activity], in Kidney (PMID 30920066)
- [Sodium Fluoride results in increased abundance of Fluorides] which results in decreased glutathione transferase activity, in Liver (PMID 30920066)
- [Sodium Fluoride results in increased abundance of Fluorides] which results in decreased glutathione transferase activity, in Kidney (PMID 30920066)
- [[sodium arsenite results in increased abundance of Arsenic] co-treated with [Sodium Fluoride results in increased abundance of Fluorides]] affects gravitaxis (PMID 33609566)
- Sodium Fluoride affects gravitaxis (PMID 27840156)
- Taurine inhibits the reaction [Sodium Fluoride affects gravitaxis] (PMID 27840156)
- Sodium Fluoride affects grooming behavior (PMID 27840156)
- Taurine inhibits the reaction [Sodium Fluoride affects grooming behavior] (PMID 27840156)
- Clofibrate inhibits the reaction [[Sodium Fluoride affects hydrogen peroxide biosynthetic process] which results in increased abundance of Hydrogen Peroxide], in Brain (PMID 31710167)
- Lisinopril inhibits the reaction [[Sodium Fluoride affects hydrogen peroxide biosynthetic process] which results in increased abundance of Hydrogen Peroxide], in Brain (PMID 31710167)
- Sodium Fluoride affects hydrogen peroxide biosynthetic process, in Brain (PMID 31710167)
- [Sodium Fluoride affects hydrogen peroxide biosynthetic process] which results in increased abundance of Hydrogen Peroxide, in Brain (PMID 31710167)
- Sodium Fluoride results in increased hydrogen peroxide biosynthetic process, in Hypothalamus (PMID 27840156)
- Sodium Fluoride results in increased hydrogen peroxide biosynthetic process, in Cerebrum (PMID 27840156)
- Sodium Fluoride results in increased hydrogen peroxide biosynthetic process, in Cerebellum (PMID 27840156)
- Taurine inhibits the reaction [Sodium Fluoride results in increased hydrogen peroxide biosynthetic process], in Hypothalamus (PMID 27840156)
- Taurine inhibits the reaction [Sodium Fluoride results in increased hydrogen peroxide biosynthetic process], in Cerebrum (PMID 27840156)
- Taurine inhibits the reaction [Sodium Fluoride results in increased hydrogen peroxide biosynthetic process], in Cerebellum (PMID 27840156)
- Sodium Fluoride affects icosanoid biosynthetic process, in Corpus Striatum (PMID 31175943)
- [Sodium Fluoride affects icosanoid biosynthetic process] which results in decreased abundance of Thromboxane B2, in Corpus Striatum (PMID 31175943)
- Diethylnitrosamine promotes the reaction [[Sodium Fluoride results in increased abundance of Fluorides] which results in increased lactate dehydrogenase activity], in Serum (PMID 30920066)
- [Sodium Fluoride results in increased abundance of Fluorides] which results in increased lactate dehydrogenase activity, in Serum (PMID 30920066)
- [Clofibrate co-treated with Sodium Fluoride] affects L-ascorbic acid metabolic process, in Brain (PMID 31710167)
- [[Clofibrate co-treated with Sodium Fluoride] affects L-ascorbic acid metabolic process] which results in increased abundance of Ascorbic Acid, in Brain (PMID 31710167)
- protocatechuic acid methyl ester inhibits the reaction [Sodium Fluoride results in increased L-ascorbic acid metabolic process], in Lung (PMID 29758312)
- protocatechuic acid methyl ester inhibits the reaction [[Sodium Fluoride results in increased L-ascorbic acid metabolic process] which results in decreased abundance of Ascorbic Acid], in Lung (PMID 29758312)
- Sodium Fluoride results in increased L-ascorbic acid metabolic process, in Lung (PMID 29758312)
- [Sodium Fluoride results in increased L-ascorbic acid metabolic process] which results in decreased abundance of Ascorbic Acid, in Lung (PMID 29758312)
- Diethylnitrosamine promotes the reaction [[Sodium Fluoride results in increased abundance of Fluorides] which results in increased L-aspartate:2-oxoglutarate aminotransferase activity], in Serum (PMID 30920066)
- [[sodium arsenite results in increased abundance of Arsenic] co-treated with [Sodium Fluoride results in increased abundance of Fluorides]] affects L-aspartate:2-oxoglutarate aminotransferase activity, in Corpus Striatum (PMID 33609566)
- [Sodium Fluoride results in increased abundance of Fluorides] promotes the reaction [Diethylnitrosamine results in increased L-aspartate:2-oxoglutarate aminotransferase activity], in Serum (PMID 30920066)
- [Sodium Fluoride results in increased abundance of Fluorides] which results in increased L-aspartate:2-oxoglutarate aminotransferase activity, in Serum (PMID 30920066)
- Sodium Fluoride results in increased leukocyte migration involved in inflammatory response, in Kidney (PMID 37105417)
- [bisphenol A diglycidyl ether co-treated with Hesperidin] inhibits the reaction [[[Sodium Fluoride results in increased abundance of Fluorides] which affects lipid catabolic process] which results in increased abundance of Malondialdehyde], in Plasma (PMID 32627286)
- Clofibrate inhibits the reaction [[Sodium Fluoride affects lipid catabolic process] which results in increased abundance of Malondialdehyde], in Brain (PMID 31710167)
- Diethylnitrosamine promotes the reaction [[Sodium Fluoride results in increased abundance of Fluorides] which results in increased lipid catabolic process], in Liver (PMID 30920066)
- Diethylnitrosamine promotes the reaction [[Sodium Fluoride results in increased abundance of Fluorides] which results in increased lipid catabolic process], in Kidney (PMID 30920066)
- Hesperidin inhibits the reaction [[Sodium Fluoride affects lipid catabolic process] which results in increased abundance of Malondialdehyde], in Brain (PMID 35413380)
- Hesperidin inhibits the reaction [[[Sodium Fluoride results in increased abundance of Fluorides] which affects lipid catabolic process] which results in increased abundance of Malondialdehyde], in Brain (PMID 32627286)
- Lisinopril inhibits the reaction [[Sodium Fluoride affects lipid catabolic process] which results in increased abundance of Malondialdehyde], in Brain (PMID 31710167)
- Lycopene inhibits the reaction [Sodium Fluoride results in increased lipid catabolic process], in Incisor (PMID 27871895)
- Quercetin inhibits the reaction [Sodium Fluoride results in increased lipid catabolic process], in Brain (PMID 22870923)
- Sodium Fluoride affects lipid catabolic process, in Brain (PMID 31710167, 35413380)
- [Sodium Fluoride affects lipid catabolic process] which results in increased abundance of Malondialdehyde, in Brain (PMID 31710167, 35413380)
- [Sodium Fluoride results in increased abundance of Fluorides] promotes the reaction [Diethylnitrosamine results in increased lipid catabolic process], in Liver (PMID 30920066)
- [Sodium Fluoride results in increased abundance of Fluorides] promotes the reaction [Diethylnitrosamine results in increased lipid catabolic process], in Kidney (PMID 30920066)
- [Sodium Fluoride results in increased abundance of Fluorides] which affects lipid catabolic process, in Brain (PMID 32627286)
- [Sodium Fluoride results in increased abundance of Fluorides] which affects lipid catabolic process, in Plasma (PMID 32627286)
- [[Sodium Fluoride results in increased abundance of Fluorides] which affects lipid catabolic process] which results in increased abundance of Malondialdehyde, in Brain (PMID 32627286)
- [[Sodium Fluoride results in increased abundance of Fluorides] which affects lipid catabolic process] which results in increased abundance of Malondialdehyde, in Plasma (PMID 32627286)
- [Sodium Fluoride results in increased abundance of Fluorides] which results in increased lipid catabolic process, in Liver (PMID 30920066)
- [Sodium Fluoride results in increased abundance of Fluorides] which results in increased lipid catabolic process, in Kidney (PMID 30920066)
- Sodium Fluoride results in increased lipid catabolic process, in Brain (PMID 22870923)
- Sodium Fluoride results in increased lipid catabolic process, in Incisor (PMID 27871895)
- Sodium Fluoride results in increased lipid catabolic process, in Hypothalamus (PMID 27840156)
- Sodium Fluoride results in increased lipid catabolic process, in Cerebrum (PMID 27840156)
- Sodium Fluoride results in increased lipid catabolic process, in Cerebellum (PMID 27840156)
- Sodium Fluoride results in increased lipid catabolic process, in Liver (PMID 24384758)
- Sodium Fluoride results in increased lipid catabolic process, in Plasma (PMID 24384758)
- Taurine inhibits the reaction [Sodium Fluoride results in increased lipid catabolic process], in Hypothalamus (PMID 27840156)
- Taurine inhibits the reaction [Sodium Fluoride results in increased lipid catabolic process], in Cerebrum (PMID 27840156)
- Taurine inhibits the reaction [Sodium Fluoride results in increased lipid catabolic process], in Cerebellum (PMID 27840156)
- alpha-Tocopherol inhibits the reaction [Sodium Fluoride results in increased lipid oxidation], in Spermatozoa (PMID 21089161)
- alpha-Tocopherol inhibits the reaction [[Sodium Fluoride results in increased lipid oxidation] which results in increased abundance of Thiobarbituric Acid Reactive Substances], in Spermatozoa (PMID 21089161)
- Ascorbic Acid inhibits the reaction [Sodium Fluoride results in increased lipid oxidation], in Liver (PMID 34089294)
- Ascorbic Acid inhibits the reaction [[Sodium Fluoride results in increased lipid oxidation] which results in increased abundance of Malondialdehyde], in Liver (PMID 34089294)
- Plant Extracts inhibits the reaction [Sodium Fluoride results in increased lipid oxidation], in Liver (PMID 34089294)
- Plant Extracts inhibits the reaction [[Sodium Fluoride results in increased lipid oxidation] which results in increased abundance of Malondialdehyde], in Liver (PMID 34089294)
- protocatechuic acid methyl ester inhibits the reaction [Sodium Fluoride results in increased lipid oxidation], in Lung (PMID 29758312)
- protocatechuic acid methyl ester inhibits the reaction [[Sodium Fluoride results in increased lipid oxidation] which results in increased abundance of Lipid Peroxides], in Lung (PMID 29758312)
- Quercetin inhibits the reaction [[Sodium Fluoride results in increased lipid oxidation] which results in increased abundance of Malondialdehyde], in Prefrontal Cortex (PMID 39613240)
- [Sodium Fluoride co-treated with [sodium arsenate results in increased abundance of Arsenic]] results in increased lipid oxidation, in Liver (PMID 36947368)
- [[Sodium Fluoride co-treated with [sodium arsenate results in increased abundance of Arsenic]] results in increased lipid oxidation] which results in increased abundance of Malondialdehyde, in Liver (PMID 36947368)
- Sodium Fluoride inhibits the reaction [[[sodium arsenate results in increased abundance of Arsenic] which results in increased lipid oxidation] which results in increased abundance of Malondialdehyde], in Liver (PMID 36947368)
- Sodium Fluoride results in increased lipid oxidation, in Spermatozoa (PMID 21089161)
- Sodium Fluoride results in increased lipid oxidation, in Lung (PMID 29758312)
- Sodium Fluoride results in increased lipid oxidation, in Liver (PMID 34089294, 36947368)
- Sodium Fluoride results in increased lipid oxidation, in Prefrontal Cortex (PMID 39613240)
- [Sodium Fluoride results in increased lipid oxidation] which results in increased abundance of Lipid Peroxides, in Lung (PMID 29758312)
- [Sodium Fluoride results in increased lipid oxidation] which results in increased abundance of Malondialdehyde, in Liver (PMID 34089294, 36947368)
- [Sodium Fluoride results in increased lipid oxidation] which results in increased abundance of Malondialdehyde, in Prefrontal Cortex (PMID 39613240)
- [Sodium Fluoride results in increased lipid oxidation] which results in increased abundance of Thiobarbituric Acid Reactive Substances, in Spermatozoa (PMID 21089161)
- Sodium Fluoride affects locomotion involved in locomotory behavior (PMID 27840156)
- Taurine inhibits the reaction [Sodium Fluoride affects locomotion involved in locomotory behavior] (PMID 27840156)
- Quercetin inhibits the reaction [Sodium Fluoride results in decreased locomotory exploration behavior] (PMID 39613240)
- [[sodium arsenite results in increased abundance of Arsenic] co-treated with [Sodium Fluoride results in increased abundance of Fluorides]] affects locomotory exploration behavior (PMID 33609566)
- Sodium Fluoride results in decreased locomotory exploration behavior (PMID 39613240)
- [bisphenol A diglycidyl ether co-treated with Hesperidin] inhibits the reaction [[Sodium Fluoride results in increased abundance of Fluorides] which results in decreased memory] (PMID 32627286)
- Hesperidin inhibits the reaction [[Sodium Fluoride results in increased abundance of Fluorides] which results in decreased memory] (PMID 32627286)
- Quercetin inhibits the reaction [Sodium Fluoride results in decreased memory] (PMID 39613240)
- Sodium Fluoride affects memory (PMID 35172196, 39613240)
- Sodium Fluoride results in decreased memory, in Brain (PMID 36228752)
- [Sodium Fluoride results in increased abundance of Fluorides] which results in decreased memory (PMID 32627286)
- Plant Extracts inhibits the reaction [[Sodium Fluoride affects metabolic process] which results in decreased abundance of 12,13-dihydroxyoctadecenoic acid], in Serum (PMID 34089294)
- Plant Extracts inhibits the reaction [[Sodium Fluoride affects metabolic process] which results in decreased abundance of 1-(2,3-dibenzimidazol-2-ylpropyl)-2-methoxybenzene], in Serum (PMID 34089294)
- Plant Extracts inhibits the reaction [[Sodium Fluoride affects metabolic process] which results in decreased abundance of 1-palmitoyl-2-lysophosphatidylcholine], in Serum (PMID 34089294)
- Plant Extracts inhibits the reaction [[Sodium Fluoride affects metabolic process] which results in decreased abundance of Citric Acid], in Serum (PMID 34089294)
- Plant Extracts inhibits the reaction [[Sodium Fluoride affects metabolic process] which results in increased abundance of Cortisone], in Serum (PMID 34089294)
- Plant Extracts inhibits the reaction [[Sodium Fluoride affects metabolic process] which results in increased abundance of Phloroglucinol analog], in Serum (PMID 34089294)
- Plant Extracts inhibits the reaction [[Sodium Fluoride affects metabolic process] which results in increased abundance of Vitamin D analog], in Serum (PMID 34089294)
- Plant Extracts promotes the reaction [[Sodium Fluoride affects metabolic process] which results in decreased abundance of acylcarnitine], in Serum (PMID 34089294)
- Sodium Fluoride affects metabolic process, in Serum (PMID 34089294)
- [Sodium Fluoride affects metabolic process] which results in decreased abundance of 12,13-dihydroxyoctadecenoic acid, in Serum (PMID 34089294)
- [Sodium Fluoride affects metabolic process] which results in decreased abundance of 1-(2,3-dibenzimidazol-2-ylpropyl)-2-methoxybenzene, in Serum (PMID 34089294)
- [Sodium Fluoride affects metabolic process] which results in decreased abundance of 1-palmitoyl-2-lysophosphatidylcholine, in Serum (PMID 34089294)
